Pathway figure: Simplified model showing the salicylate-jasmonate interplay in the bois noir disease of grapevine
Paper: Jasmonate-mediated defence responses, unlike salicylate-mediated responses, are involved in the recovery of grapevine from bois noir disease. Anna Rita Paolacci, et al. BMC Plant Biol. 2017;17:118. PMC5504844, F10

Caption: Simplified model showing the salicylate-jasmonate interplay in the bois noir disease of grapevine. Plants react to phytoplasma infection by salicylate-mediated signalling, failing to activate or antagonising the jasmonate-mediated defence response, which leads to the development of bois noir symptoms and disease (left panel). On the other hand, activation of the entire jasmonate signalling pathway, together with counteraction of salicylate signalling and action, inhibits the development of symptoms and phytoplasma disease, leading to recovery from bois noir (right panel). Acknowledgements: the TEM image showing phytoplasmas infecting a phloem cell is publicly available at: http://dna-barcoding.blogspot.it/2012/12/phytoplasma.html. The picture showing the insect vector Hyalesthes obsoletus is publicly available at: https://www.naturamediterraneo.com/forum/topic.asp?TOPIC_ID=119017
